Relations of Homo sapiens PRDM6 in Comparative Toxicogenomics Database, through Pathway Commons
This database curates links between chemicals and genes. Its gene-to-gene pairs are inferred by rule, often only because both genes are linked to the same chemical, so the cited papers may not show a direct effect.

PRDM6 is affected by 17beta-estradiol [PMID 31614463]; Aflatoxin B2 alpha [PMID 30157460]; Arsenic [PMID 25304211, 30819207]; CGP 52608 [PMID 28238834]; O-methyleugenol [PMID 32234424]; Zinc deficiency [PMID 18593933]; aflatoxin B1 [PMID 30157460]; benzo[a]pyrene [PMID 27901495]; benzo[e]pyrene [PMID 30157460]; bis(2-ethylhexyl) phthalate [PMID 31163220]; bisphenol A [PMID 31601247]; fulvestrant [PMID 31601247]; methapyrilene [PMID 30157460]; sunitinib [PMID 31533062]; tris(2-butoxyethyl) phosphate [PMID 29024780]; valproic acid [PMID 23179753, 25979313, 29154799].
PRDM6 is in a complex with RORA.